MNXR206976: reaction in the MetaNetX namespace

Reaction: PMF [side 1] + Threonyl-Arginyl-Tyrosine [side 1] = PMF [side 2] + Threonyl-Arginyl-Tyrosine [side 2]
Mass and charge balanced. Transport between compartments.
Compounds:
- PMF (MNXM01; mnx:PMF), H, charge 1, SMILES [H+]
- Threonyl-Arginyl-Tyrosine (MNXM1560771; vmhM:thrargtyr), C19H31N6O6, charge 1, SMILES [H]/N=C(/N)NCCCC(N=C(O)C([NH3+])C(C)O)C(O)=NC(CC1=CC=C(O)C=C1)C(=O)O

The same reaction in each source database:
- VMH THRARGTYRt: h [extracellular] + Threonyl-Arginyl-Tyrosine [extracellular] => h [cytosol] + Threonyl-Arginyl-Tyrosine [cytosol]
